ACKR3 (Homo sapiens): relations recorded in Comparative Toxicogenomics Database
Gene-to-gene relations here were derived automatically, often by joining two papers through a shared chemical. They need not mean that one gene acts on the other.

ACKR3 has its expression controlled by CXCL12; ESR2 [PMID 19059307]; NOG [PMID 27188386]; SOD2; TGFB1 [PMID 30165855]; TP53 [PMID 15016801].
ACKR3 is affected by (-)-demecolcine [PMID 23649840]; 17beta-estradiol [PMID 19619570, 30165855, 31614463, 32234386, 32387340]; 2,2',5,5'-tetrachlorobiphenyl [PMID 36804509]; 2,3,7,8-tetrachlorodibenzodioxine [PMID 18691609, 19619570, 19933214, 33387578]; 22-Hydroxycholesterol [PMID 19426978]; 3,3',4,4',5-pentachlorobiphenyl [PMID 23196670, 35618242]; 4,4'-sulfonyldiphenol [PMID 31601247]; 5-fluorouracil; 6alpha-methylprednisolone [PMID 19192274]; Arsenic [PMID 33736254, 34624384]; CGP 52608 [PMID 28238834]; Copper [PMID 20971185]; Enterolactone [PMID 19167446]; N(alpha)-methyl-L-tryptophan [PMID 31054353]; N-methyl-4-phenylpyridinium [PMID 24810058]; S-(1,2-dichlorovinyl)-L-cysteine [PMID 35811015]; Vincristine [PMID 23649840]; Zinc deficiency [PMID 22171008]; afimoxifene [PMID 21233418]; aflatoxin B1 [PMID 20106945]; all-trans-retinoic acid [PMID 20488242, 21934132]; arsenite(3-) [PMID 22959463]; azathioprine [PMID 19192274]; belinostat [PMID 27188386]; benzo[a]pyrene [PMID 27901495].
ACKR3 is affected by benzo[a]pyrene diol epoxide I [PMID 17944540]; bisphenol A [PMID 32387340, 33376534]; bisphenol F [PMID 31601247]; cadmium atom [PMID 35301059]; calcitriol [PMID 16002434, 21592394]; carbamazepine [PMID 25979313]; cisplatin [PMID 27392435]; cobalt dichloride [PMID 23052192]; copper(II) sulfate [PMID 19549813]; coumestrol [PMID 19167446]; curcumin [PMID 21594647]; cyclosporin A [PMID 20106945, 27989131]; diclofenac [PMID 19192274]; dioxygen [PMID 20042640, 27292261]; diuron [PMID 24172598]; dorsomorphin [PMID 27188386]; estrogen [PMID 21233418]; folic acid [PMID 17320366]; formaldehyde [PMID 23649840, 28937961]; fulvestrant [PMID 31601247]; fumonisin B1 [PMID 27757495]; hexadecanoic acid [PMID 33736254]; lipopolysaccharide [PMID 16415329, 22180778, 28070326, 35811015]; loliolide [PMID 36707041]; melphalan [PMID 22363485].
ACKR3 is affected by methotrexate [PMID 19192274]; methyl methanesulfonate [PMID 23649840]; mifepristone [PMID 17584828]; nickel dichloride [PMID 17312168]; nickel sulfate [PMID 22714537]; panobinostat [PMID 26272509, 27188386]; paracetamol [PMID 21420995, 33387578]; pevonedistat [PMID 24634471]; phenobarbital [PMID 19159669, 23091169]; phenylmercury acetate [PMID 26272509, 27188386]; piroxicam [PMID 19192274]; poly(ethylene glycol) [PMID 24888373]; prednisolone [PMID 19192274]; raloxifene hydrochloride [PMID 14699072, 19059307]; silicon dioxide [PMID 23806026, 25895662]; sodium arsenite [PMID 20371982, 22714537, 24570342, 29301061]; sodium aurothiomalate [PMID 19192274]; sodium dodecyl sulfate [PMID 31734321]; tamoxifen [PMID 14699072, 19059307]; tert-butyl hydroperoxide [PMID 15336504]; testosterone [PMID 21592394]; trichostatin A [PMID 24935251, 26272509, 27188386]; triclosan [PMID 30510588]; valproic acid [PMID 23179753, 24383497, 24935251, 26272509, 27188386]; vorinostat [PMID 27188386].
ACKR3 is in a complex with RORA.